Possible Homo sapiens genes, matched automatically to the figure's text: MMP1, STAT3, MTOR, TERT, KRAS
Possible Mus musculus genes, matched automatically to the figure's text: Stat3, Mtor, Tert, Kras

Caption: Schematic diagram illustrating the dual role of aging in lung cancer initiation and progression. Cellular stressors (oncogene activation, DNA damage, telomere shortening, therapy, etc.) drive cancer cells into senescence, leading to growth arrest and immune-mediated clearance by CTLs and NK cells, while senescence escape via p53 pathway inactivation, TERT reactivation and oncogenic rewiring confers replicative immortality. During organismal aging, lung tissues accumulate genomic and metabolic damage and senescent stromal/epithelial cells release SASP factors (e.g., IL-6, IL-8, TGF-β, MMPs, growth factors) that expand premalignant clones, recruit immunosuppressive cells (Tregs, TAMs, TANs), and remodel the ECM, creating a pro-tumor microenvironment that promotes tumor development and progression. Thus, aging functions as a double-edged sword, cell-autonomous senescence restricts tumor growth, whereas the aged, senescent microenvironment fuels lung cancer evolution. CTL: Cytotoxic T lymphocyte; ECM: extracellular matrix; IL-6: Interleukin-6; MMP-1: Matrix metalloproteinase-1; mTOR: mammalian target of rapamycin; NK: Natural killer cell; PAR-1: Protease-activated receptor-1; PI3K: Phosphatidylinositol 3-kinase; ROS: Reactive oxygen species; SASP: Senescence-associated secretory phenotype; STAT3: Signal transducer and activator of transcription 3; TAMs: Tumor-associated macrophages; TANs: Tumor-associated neutrophils; TERT: Telomerase reverse transcriptase; TGF-β: Transforming growth factor-beta; Tregs: Regulatory T cells; Ub: Ubiquitin; USP5: Ubiquitin specific peptidase 5
Paper: Aging and lung diseases: Unraveling mechanisms and therapeutic targets. Yanan Zhou, et al. Chin Med J Pulm Crit Care Med. 2025 Dec;3(4). PMC12805403, F6
Pathway figure: Schematic diagram illustrating the dual role of aging in lung cancer initiation and progression
